Reaction: antimonous acid [side 1] = antimonous acid [side 2]
Mass and charge balanced. Transport between compartments.
Compounds:
- antimonous acid (MNXM735893; chebi:49870), H3O3Sb, charge 0, SMILES [H]O[Sb](O[H])O[H]

The same reaction in each source database:
- MetaCyc: antimonous acid [outside] <=> antimonous acid [inside]
- MetaCyc: antimonous acid [outside] => antimonous acid [inside]
- ModelSEED: Antimonite [inside] = Antimonite [outside]

Names: antimonite  transporter via uniport; ANTIMt1; antimonite transporter via uniport
EC numbers: 2.A.59.-.-
Source identifiers: MetaCyc RXN0-7191, MetaCyc TRANS-RXN-454, ModelSEED rxn05498
MetaNetX MNXR134962
